Organism: Alcanivorax borkumensis (strain ATCC 700651 / DSM 11573 / NCIMB 13689 / SK2)

Sub-pathway: lipid IV(A) from (3R)-3-hydroxytetradecanoyl-[acyl-carrier-protein] and UDP-N-acetyl-alpha-D-glucosamine
Step 2 of 6: UDP-3-O-acyl-N-acetylglucosamine deacetylase, gene lpxC (ABO_0604), UniProt Q0VRZ6, EC 3.5.1.108
  a UDP-3-O-[(3R)-3-hydroxyacyl]-N-acetyl-alpha-D-glucosamine + H2O = a UDP-3-O-[(3R)-3-hydroxyacyl]-alpha-D-glucosamine + acetate [RHEA:67816]
  Cofactors: Zn(2+)
  Evidence for the pathway: by sequence model
Step 6 of 6: Tetraacyldisaccharide 4'-kinase, gene lpxK (ABO_1056), UniProt Q0VQP4, EC 2.7.1.130
  a lipid A disaccharide + ATP = a lipid IVA + ADP + H(+) [RHEA:67840]
  Function: Transfers the gamma-phosphate of ATP to the 4'-position of a tetraacyldisaccharide 1-phosphate intermediate (termed DS-1-P) to form tetraacyldisaccharide 1,4'-bis-phosphate (lipid IVA).
  Evidence for the pathway: by sequence model

Pathway: lipid IV(A) biosynthesis (glycolipid biosynthesis) in Alcanivorax borkumensis (strain ATCC 700651 / DSM 11573 / NCIMB 13689 / SK2).
